Organism: Thermotoga maritima (strain ATCC 43589 / DSM 3109 / JCM 10099 / NBRC 100826 / MSB8)

Sub-pathway: acetyl-CoA from acetate
Step 1 of 2: Acetate kinase, gene ackA (TM_0274), UniProt Q9WYB1, EC 2.7.2.1
  acetate + ATP = acetyl phosphate + ADP [RHEA:11352] PMID:10074080
  Cofactors: Mg(2+), Mn(2+)
  Location: Cytoplasm
  Function: Catalyzes the formation of acetyl phosphate from acetate and ATP. Can also catalyze the reverse reaction. Phosphorylates propionate (54%) in addition to acetate (100%). Uses GTP (100%), ITP (163%), UTP (56%), and CTP (21%) as phosphoryl donors in addition to ATP (100%).
  Evidence for the pathway: experimental (PMID:10074080)
Step 2 of 2: Phosphate acetyltransferase, gene pta (TM_1130), UniProt Q9X0L4, EC 2.3.1.8
  acetyl-CoA + phosphate = acetyl phosphate + CoA [RHEA:19521]
  Location: Cytoplasm

Pathway: acetyl-CoA biosynthesis (metabolic intermediate biosynthesis) in Thermotoga maritima (strain ATCC 43589 / DSM 3109 / JCM 10099 / NBRC 100826 / MSB8).
